Organism: Mus musculus

Ligands in cell-cell communication lists:
App (Amyloid-beta precursor protein): listed by Ding 2016
Notch1 (Neurogenic locus notch homolog protein 1): listed by Baccin 2020; most lists have ligand and receptor the other way round; membrane ligand; curators' verdict: correct; PMID 29966664
Timp3 (Metalloproteinase inhibitor 3): listed by Ding 2016

Receptor: Adam17
Protein name: Disintegrin and metalloproteinase domain-containing protein 17